Regulon: AraC regulon
Species: Escherichia coli str. K-12 substr. MG1655
Database: CollecTF
Regulator gene: P0A9E0, DNA-binding transcriptional dual regulator AraC

Activated targets (8):
Operon b1901 to b4460
  - araF (b1901), arabinose ABC transporter periplasmic binding protein: site CACAGCAGATTAATCCATA at NC_000913.2:1984397-1984415, ChIP-chip, ChIP-PCR, Motif-discovery, Multiple sequence alignment (MSA), PMID 24272778; site TTTAGCGGGAAAAGACATA at NC_000913.2:1984343-1984361, ChIP-chip, ChIP-PCR, Motif-discovery, Multiple sequence alignment (MSA), PMID 24272778
  - araG (b1900), arabinose ABC transporter ATP binding subunit
  - araH (b4460), arabinose ABC transporter membrane subunit
Operon b2841 to b2840
  - araE (b2841), arabinose:H(+) symporter: site CGCAGCAATTTAATCCATA at NC_000913.2:2980287-2980305, ChIP-chip, ChIP-PCR, Motif-discovery, Multiple sequence alignment (MSA), PMID 24272778
  - ygeA (b2840), amino acid racemase YgeA
- araJ (b0396), putative transport protein AraJ: site TTCAGCAGGATAATGAATA at NC_000913.2:411809-411827, ChIP-chip, Motif-discovery, Multiple sequence alignment (MSA), PMID 24272778
Operon b0063 to b0062
  - araB (b0063), ribulokinase: site CATAGCATTTTTATCCATA at NC_000913.2:70131-70149, ChIP-chip, ChIP-PCR, Motif-discovery, Multiple sequence alignment (MSA), PMID 24272778; site CACGGCAGAAAAGTCCACA at NC_000913.2:70184-70202, ChIP-chip, ChIP-PCR, Motif-discovery, Multiple sequence alignment (MSA), PMID 24272778
  - araA (b0062), L-arabinose isomerase

Repressed targets (1):
- ytfQ (b4227), galactofuranose ABC transporter periplasmic binding protein: site CAGAGCAGGAAAATCCATA at NC_000913.2:4447795-4447813, Beta-gal reporter assay, ChIP-chip, ChIP-PCR, Motif-discovery, Multiple sequence alignment (MSA), Site directed mutagenesis, PMID 24272778
